MNXR201907: reaction in the MetaNetX namespace

Reaction: 4 oxidized [2Fe-2S]-[ferredoxin] + protochlorophyllide b + 3 H2O = 4 reduced [2Fe-2S]-[ferredoxin] + 2 O2 + protochlorophyllide a
Not balanced or not checked.

The same reaction in each source database:
- Rhea 73459: protochlorophyllide a + 4 reduced [2Fe-2S]-[ferredoxin] + 2 O2 + 5 H(+) = protochlorophyllide b + 4 oxidized [2Fe-2S]-[ferredoxin] + 3 H2O
